iNJ661: Pentose Phosphate Pathway
Organism: Mycobacterium tuberculosis H37Rv
11 reactions and 12 genes.

reaction | equation | compartment | EC | gene rule | PMID
Ribokinase | ATP + D-Ribose => ADP + H+ + Alpha-D-Ribose 5-phosphate | cytosol | 2.7.1.15 | rbsK | -
Phosphoribosylpyrophosphate synthetase | ATP + Alpha-D-Ribose 5-phosphate <=> AMP + H+ + 5-Phospho-alpha-D-ribose 1-diphosphate | cytosol | 2.7.6.1 | prsA | -
Ribose-5-phosphate isomerase | Alpha-D-Ribose 5-phosphate <=> D-Ribulose 5-phosphate | cytosol | 5.3.1.6 | rpiB | -
Ribulose 5-phosphate 3-epimerase | D-Ribulose 5-phosphate <=> D-Xylulose 5-phosphate | cytosol | 5.1.3.1 | rpe | -
Transketolase | D-Erythrose 4-phosphate + D-Xylulose 5-phosphate <=> D-Fructose 6-phosphate + Glyceraldehyde 3-phosphate | cytosol | 2.2.1.1 | tkt | -
Transaldolase | Glyceraldehyde 3-phosphate + Sedoheptulose 7-phosphate <=> D-Erythrose 4-phosphate + D-Fructose 6-phosphate | cytosol | 2.2.1.2 | tal | -
Transketolase | Alpha-D-Ribose 5-phosphate + D-Xylulose 5-phosphate <=> Glyceraldehyde 3-phosphate + Sedoheptulose 7-phosphate | cytosol | 2.2.1.1 | tkt | -
Glucose 6-phosphate dehydrogenase | D-Glucose 6-phosphate + NADP+ => 6-phospho-D-glucono-1,5-lactone + H+ + NADPH | cytosol | 1.1.1.363, 1.1.1.49 | zwf2 or zwf1 | -
6-phosphogluconolactonase | 6-phospho-D-glucono-1,5-lactone + H2O => 6-Phospho-D-gluconate + H+ | cytosol | 3.1.1.31 | devB | -
Phosphogluconate dehydrogenase | 6-Phospho-D-gluconate + NADP+ => CO2 + NADPH + D-Ribulose 5-phosphate | cytosol | 1.1.1.44, 1.1.1.351 | gnd1 or gnd2 | -
Deoxyribose-phosphate aldolase | 2-Deoxy-D-ribose 5-phosphate => Acetaldehyde + Glyceraldehyde 3-phosphate | cytosol | 4.1.2.4 | deoC | -